Candidate Homo sapiens genes, from OCR of the figure and alias matching: PPARA, FGF21, PCSK9, FASN, LDLR, PNPLA3, TG, ANGPTL8, ANGPTL3
Candidate Mus musculus genes, from OCR of the figure and alias matching: Ppara, Acc, Fgf21, Pcsk9, Fasn, fa, Ldlr, Pnpla3, Tg, Angptl8, Angptl3

Caption: A summary of hepatic lipid metabolism pathways altered in NAFLD and driving dyslipidemia. Increased hepatic TG in NAFLD is a result of several processes. Elevated plasma insulin and glucose levels respectively activate the LXR and ChREBP pathways, which increase de novo lipogenesis (DNL). Through the action of ACC, DNL increases the concentration of malonyl-coA, leading to inhibition of CPT1 and consequently reducing fatty acid oxidation (FAO) and mitochondrial function. In parallel, LXR increases the expression of ANGPTL8 and 3, two inhibitors of LPL. Moreover, ANGPTL8 contributes to increase hepatic TG by decreasing intracellular TG hydrolysis via inhibiting ATGL. Increased hepatic TG content leads to higher TG secretion and, as a consequence, increased plasma TG levels. Increased intracellular cholesterol in the liver inhibits the SREBP2 pathway. SREBP2 increases LDLR and PCSK9 mRNA expression. These changes combined with additional post-transcriptional regulation of PCSK9 lead to reduced membrane-bound LDLR, which leads to decreased LDL uptake by the liver. The ensemble of these changes contribute to increased large VLDL1 and the formation of small dense LDL, which favors foam cell formation and ultimately atherosclerosis. A number of potential NASH therapies directly target metabolic pathways of lipid metabolism. For example, firsocostat inhibits ACC, reducing DNL and hepatic TG accumulation. Statins inhibit HMGCoA reductase, the rate-limiting enzyme in cholesterol biosynthesis. Other strategies focus on activating different nuclear receptors that more broadly control lipid and glucose metabolism. These include nuclear receptors from the PPAR family, FXR and TR-β. Among those treatments, fibrates are PPARα agonists, pegbelfermin is a FGF21 analog (a PPARα target gene), thiazolidinediones (pioglitazone and rosiglitazone) are PPARγ agonists, elafibranor is a dual-PPARα/δ agonist, lanifibranor is a pan-PPAR agonist, obeticholic acid (OCA) is an FXR agonist, NGM282 is an FGF19 analog (FXR target gene in the intestine), and resmetirom is a TR-β agonist.
Paper: Dysregulated lipid metabolism links NAFLD to cardiovascular disease. Audrey Deprince, et al. Mol Metab. 2020 Dec;42:101092. PMC7600388, F1
Pathway figure: Summary of hepatic lipid metabolism pathways altered in NAFLD and driving dyslipidemia
